Cdk5r2 (MGI:MGI:1330828)
GO-CAM causal activity model. Organism: Mus musculus.

Annotated activities:
- Cdk5r2 has cyclin-dependent protein serine/threonine kinase activator activity [author statement supported by traceable reference: PMID 12516540]
- Cdk5r2 has cytoskeletal protein binding [author statement supported by traceable reference: PMID 12496365]
- Cdk5r2 acts causally upstream of or within cerebellum development [genetic interaction: PMID 11517264]
- Cdk5r2 acts causally upstream of or within layer formation in cerebral cortex [genetic interaction: PMID 11517264]
- Cdk5r2 acts causally upstream of or within positive regulation of protein kinase activity [genetic interaction: PMID 11517264]
- Cdk5r2 acts causally upstream of or within neuron migration [genetic interaction: PMID 11517264]
- Cdk5r2 acts causally upstream of or within superior olivary nucleus maturation [genetic interaction: PMID 11517264]
- Cdk5r2 acts causally upstream of or within hippocampus development [genetic interaction: PMID 11517264]
- Cdk5r2 acts causally upstream of or within positive regulation of calcium ion-dependent exocytosis [direct assay: PMID 15123626]
Other statements:
- Cdk5r2 (located in cytoplasm) [direct assay: PMID 15123626]